Organism: Lactobacillus brevis ATCC 367
Source: RegPrecise 3
Regulator type: RNA regulatory element
Size: 4 genes in 1 operons
Method: comparative genomics reconstruction; positions are relative to the first gene's start codon

Regulated operons:
Operon lp_2077-lp_2077-lp_2076-lp_2075
  Element: AATAAATTGCAATTA... at -376 (score 132.3)
  lp_2077 (LVIS_2157): ABC-type anion transport system, duplicated permease component
  lp_2077 (LVIS_2156): ABC-type anion transport system, duplicated permease component
  lp_2076 (LVIS_2155): ABC-type nitrate/sulfonate/bicarbonate transport system, ATPase component
  lp_2075 (LVIS_2154): Cell envelope-associated transcriptional attenuator LytR-CpsA-Psr, subfamily F2 (as in PMID19099556)

Regulon: ykoK regulon
Biological process: Magnesium homeostasis
Effector: Magnesium ion, (Mg2+)
Regulator family: RF00380
Regulog: ykoK - Lactobacillaceae
